One subsystem of iSBO_1134, a genome-scale metabolic model of Shigella boydii Sb227: 4 reactions and 2 genes.

1. E. coli biomass objective function (iJO1366) - WT - with 53.95 GAM estimate
   0.000223 10-Formyltetrahydrofolate [cytosol] + 0.000223 2-Demethylmenaquinol 8 [cytosol] + 2.5e-05 [2Fe-2S] iron-sulfur cluster [cytosol] + 0.000248 [4Fe-4S] iron-sulfur cluster [cytosol] + 0.000223 5-Methyltetrahydrofolate [cytosol] + 0.000279 Acetyl-CoA [cytosol] + 0.000223 Adenosylcobalamin [cytosol] + 0.499149 L-Alanine [cytosol] + 0.000223 S-Adenosyl-L-methionine [cytosol] + 0.28742 L-Arginine [cytosol] + 0.234232 L-Asparagine [cytosol] + 0.234232 L-Aspartate [cytosol] + 54.12 ATP [cytosol] + 0.000116 Bis-molybdopterin guanine dinucleotide [cytosol] + 2e-06 Biotin [cytosol] + 0.004952 Calcium [cytosol] + 0.000223 Chorismate [cytosol] + 0.004952 Chloride [cytosol] + 0.002944 Cardiolipin (tetrahexadecanoyl, n-C16:0) [periplasm] + 0.00229 Cardiolipin (tetrahexadec-9-enoyl, n-C16:1) [periplasm] + 0.00118 Cardiolipin (tetraoctadec-11-enoyl, n-C18:1) [periplasm] + 0.000168 CoA [cytosol] + 2.4e-05 Co2+ [cytosol] + 0.008151 Core oligosaccharide lipid A [extracellular space] + 0.129799 CTP [cytosol] + 0.000674 Copper [cytosol] + 0.088988 L-Cysteine [cytosol] + 0.024805 DATP [cytosol] + 0.025612 DCTP [cytosol] + 0.025612 DGTP [cytosol] + 0.024805 DTTP [cytosol] + 0.000223 Enterochelin [cytosol] + 0.000223 FAD [cytosol] + 0.006388 Fe2+ [cytosol] + 0.007428 Iron (Fe3+) [cytosol] + 0.255712 L-Glutamine [cytosol] + 0.255712 L-Glutamate [cytosol] + 0.595297 Glycine [cytosol] + 0.154187 Glycogen [cytosol] + 0.000223 Reduced glutathione [cytosol] + 0.209121 GTP [cytosol] + 48.7529 H2O [cytosol] + 0.000223 Heme O [cytosol] + 0.092056 L-Histidine [cytosol] + 0.282306 L-Isoleucine [cytosol] + 0.18569 Potassium [cytosol] + 0.437778 L-Leucine [cytosol] + 3e-06 Lipoate (protein bound) [cytosol] + 0.333448 L-Lysine [cytosol] + 3.1e-05 Malonyl CoA [cytosol] + 0.149336 L-Methionine [cytosol] + 0.008253 Magnesium [cytosol] + 0.000223 5,10-Methylenetetrahydrofolate [cytosol] + 0.000658 Manganese [cytosol] + 7e-06 Molybdate [cytosol] + 7e-06 Molybdopterin cytosine dinucleotide [cytosol] + 7e-06 Molybdopterin guanine dinucleotide [cytosol] + 0.000223 Menaquinol 8 [cytosol] + 0.001345 Two linked disacharide tripeptide murein units (uncrosslinked, middle of chain) [periplasm] + 0.000605 Two disacharide linked murein units, tripeptide crosslinked tetrapeptide (A2pm->D-ala) (middle of chain) [periplasm] + 0.005381 Two linked disacharide tetrapeptide murein units (uncrosslinked, middle of chain) [periplasm] + 0.005448 Two disacharide linked murein units, tetrapeptide corsslinked tetrapeptide (A2pm->D-ala) (middle of chain) [periplasm] + 0.000673 Three disacharide linked murein units (tetrapeptide crosslinked tetrapeptide (A2pm->D-ala) & tetrapeptide corsslinked tetrapeptide (A2pm->D-ala)) (middle of chain) [periplasm] + 0.001787 NAD+ [cytosol] + 4.5e-05 NADH [cytosol] + 0.000112 NADP+ [cytosol] + 0.000335 NADPH [cytosol] + 0.012379 Ammonium [cytosol] + 0.000307 Nickel [cytosol] + 0.012366 Phosphatidylethanolamine (dihexadecanoyl, n-C16:0) [cytosol] + 0.031798 Phosphatidylethanolamine (dihexadecanoyl, n-C16:0) [periplasm] + 0.009618 Phosphatidylethanolamine (dihexadec-9enoyl, n-C16:1) [cytosol] + 0.024732 Phosphatidylethanolamine (dihexadec-9enoyl, n-C16:1) [periplasm] + 0.004957 Phosphatidylethanolamine (dioctadec-11-enoyl, n-C18:1) [cytosol] + 0.012747 Phosphatidylethanolamine (dioctadec-11-enoyl, n-C18:1) [periplasm] + 0.005707 Phosphatidylglycerol (dihexadecanoyl, n-C16:0) [cytosol] + 0.004892 Phosphatidylglycerol (dihexadecanoyl, n-C16:0) [periplasm] + 0.004439 Phosphatidylglycerol (dihexadec-9-enoyl, n-C16:1) [cytosol] + 0.003805 Phosphatidylglycerol (dihexadec-9-enoyl, n-C16:1) [periplasm] + 0.002288 Phosphatidylglycerol (dioctadec-11-enoyl, n-C18:1) [cytosol] + 0.001961 Phosphatidylglycerol (dioctadec-11-enoyl, n-C18:1) [periplasm] + 0.180021 L-Phenylalanine [cytosol] + 0.000223 Protoheme [cytosol] + 0.214798 L-Proline [cytosol] + 0.03327 Putrescine [cytosol] + 0.000223 Pyridoxal 5'-phosphate [cytosol] + 0.000223 Ubiquinol-8 [cytosol] + 0.000223 Riboflavin [cytosol] + 0.209684 L-Serine [cytosol] + 0.000223 Siroheme [cytosol] + 0.004126 Sulfate [cytosol] + 0.006744 Spermidine [cytosol] + 9.8e-05 Succinyl-CoA [cytosol] + 0.000223 5,6,7,8-Tetrahydrofolate [cytosol] + 0.000223 Thiamine diphosphate [cytosol] + 0.246506 L-Threonine [cytosol] + 0.055234 L-Tryptophan [cytosol] + 0.133993 L-Tyrosine [cytosol] + 5.5e-05 Undecaprenyl diphosphate [cytosol] + 0.140101 UTP [cytosol] + 0.411184 L-Valine [cytosol] + 0.000324 Zinc [cytosol] => 53.95 ADP [cytosol] + 53.95 H+ [cytosol] + 53.9459 Phosphate [cytosol] + 0.749831 Diphosphate [cytosol]

2. E. coli biomass objective function (iJO1366) - core - with 53.95 GAM estimate
   0.000223 10-Formyltetrahydrofolate [cytosol] + 2.6e-05 [2Fe-2S] iron-sulfur cluster [cytosol] + 0.000223 2-Octaprenyl-6-hydroxyphenol [cytosol] + 0.00026 [4Fe-4S] iron-sulfur cluster [cytosol] + 0.513689 L-Alanine [cytosol] + 0.000223 S-Adenosyl-L-methionine [cytosol] + 0.295792 L-Arginine [cytosol] + 0.241055 L-Asparagine [cytosol] + 0.241055 L-Aspartate [cytosol] + 54.1248 ATP [cytosol] + 0.000122 Bis-molybdopterin guanine dinucleotide [cytosol] + 2e-06 Biotin [cytosol] + 0.005205 Calcium [cytosol] + 0.005205 Chloride [cytosol] + 0.000576 CoA [cytosol] + 2.5e-05 Co2+ [cytosol] + 0.133508 CTP [cytosol] + 0.000709 Copper [cytosol] + 0.09158 L-Cysteine [cytosol] + 0.026166 DATP [cytosol] + 0.027017 DCTP [cytosol] + 0.027017 DGTP [cytosol] + 0.026166 DTTP [cytosol] + 0.000223 FAD [cytosol] + 0.006715 Fe2+ [cytosol] + 0.007808 Iron (Fe3+) [cytosol] + 0.26316 L-Glutamine [cytosol] + 0.26316 L-Glutamate [cytosol] + 0.612638 Glycine [cytosol] + 0.215096 GTP [cytosol] + 48.6015 H2O [cytosol] + 0.094738 L-Histidine [cytosol] + 0.290529 L-Isoleucine [cytosol] + 0.195193 Potassium [cytosol] + 0.019456 KDO(2)-lipid IV(A) [extracellular space] + 0.450531 L-Leucine [cytosol] + 0.343161 L-Lysine [cytosol] + 0.153686 L-Methionine [cytosol] + 0.008675 Magnesium [cytosol] + 0.000223 5,10-Methylenetetrahydrofolate [cytosol] + 0.000691 Manganese [cytosol] + 7e-06 Molybdate [cytosol] + 0.013894 Two disacharide linked murein units, pentapeptide crosslinked tetrapeptide (A2pm->D-ala) (middle of chain) [periplasm] + 0.001831 NAD+ [cytosol] + 0.000447 NADP+ [cytosol] + 0.013013 Ammonium [cytosol] + 0.000323 Nickel [cytosol] + 0.017868 Phosphatidylethanolamine (dihexadecanoyl, n-C16:0) [cytosol] + 0.045946 Phosphatidylethanolamine (dihexadecanoyl, n-C16:0) [periplasm] + 0.054154 Phosphatidylethanolamine (dihexadec-9enoyl, n-C16:1) [cytosol] + 0.02106 Phosphatidylethanolamine (dihexadec-9enoyl, n-C16:1) [periplasm] + 0.185265 L-Phenylalanine [cytosol] + 0.000223 Protoheme [cytosol] + 0.221055 L-Proline [cytosol] + 0.000223 Pyridoxal 5'-phosphate [cytosol] + 0.000223 Riboflavin [cytosol] + 0.215792 L-Serine [cytosol] + 0.000223 Siroheme [cytosol] + 0.004338 Sulfate [cytosol] + 0.000223 5,6,7,8-Tetrahydrofolate [cytosol] + 0.000223 Thiamine diphosphate [cytosol] + 0.253687 L-Threonine [cytosol] + 0.056843 L-Tryptophan [cytosol] + 0.137896 L-Tyrosine [cytosol] + 5.5e-05 Undecaprenyl diphosphate [cytosol] + 0.144104 UTP [cytosol] + 0.423162 L-Valine [cytosol] + 0.000341 Zinc [cytosol] => 53.95 ADP [cytosol] + 53.95 H+ [cytosol] + 53.9457 Phosphate [cytosol] + 0.773903 Diphosphate [cytosol]

3. ATP maintenance requirement, EC 3.6.1.5, 3.6.3.34, 3.6.3.20, 3.6.3.53, 3.6.3.8, 3.6.3.32, 3.6.4.12, 3.6.3.48, 3.6.3.40, 3.6.3.9, 3.6.3.23, 3.6.3.22, 3.6.3.54, 3.6.3.1, 3.6.1.8, 3.6.3.29, 3.6.3.17, 3.6.3.50, 3.6.3.39, 3.6.3.19, 3.6.3.4, 3.6.3.35, 3.6.3.16, 3.6.4.4, 3.6.3.37, 3.6.4.8, 3.6.3.31, 3.6.3.6, 3.6.4.5, 3.6.3.52, 3.6.3.2, 3.6.3.14, 3.6.3.51, 3.6.3.25, 3.6.3.38, 3.6.3.33, 3.6.3.43, 3.6.4.10, 3.6.4.13, 3.6.3.3, 3.6.3.10, 3.6.3.24, 3.6.3.44, 3.6.3.15, 3.6.3.5, 3.6.1.3, 3.6.1.15, 3.6.4.2, 3.6.4.3, 3.6.3.42, 3.6.3.11, 3.6.3.28, 3.6.3.30, 3.6.4.1, 3.6.4.11, 3.6.3.47, 3.6.4.6, 3.6.3.36, 3.6.3.21, 3.6.3.12, 3.6.3.18, 3.6.3.26, 3.6.3.27, 3.6.3.7, 3.6.4.9, 3.6.4.7, 3.6.3.46, 3.6.3.41, 3.6.3.49
   ATP + H2O => ADP + H+ + Phosphate  (cytosol)

4. Nucleoside-triphosphatase (ATP), EC 3.6.1.5, 3.6.3.34, 3.6.3.20, 3.6.3.53, 3.6.3.8, 3.6.3.32, 3.6.4.12, 3.6.3.48, 3.6.3.40, 3.6.3.9, 3.6.3.23, 3.6.3.22, 3.6.3.54, 3.6.3.1, 3.6.1.8, 3.6.3.29, 3.6.3.17, 3.6.3.50, 3.6.3.39, 3.6.3.19, 3.6.3.4, 3.6.3.35, 3.6.3.16, 3.6.4.4, 3.6.3.37, 3.6.4.8, 3.6.3.31, 3.6.3.6, 3.6.4.5, 3.6.3.52, 3.6.3.2, 3.6.3.14, 3.6.3.51, 3.6.3.25, 3.6.3.38, 3.6.3.33, 3.6.3.43, 3.6.4.10, 3.6.4.13, 3.6.3.3, 3.6.3.10, 3.6.3.24, 3.6.3.44, 3.6.3.15, 3.6.3.5, 3.6.1.3, 3.6.1.15, 3.6.4.2, 3.6.4.3, 3.6.3.42, 3.6.3.11, 3.6.3.28, 3.6.3.30, 3.6.4.1, 3.6.4.11, 3.6.3.47, 3.6.4.6, 3.6.3.36, 3.6.3.21, 3.6.3.12, 3.6.3.18, 3.6.3.26, 3.6.3.27, 3.6.3.7, 3.6.4.9, 3.6.4.7, 3.6.3.46, 3.6.3.41, 3.6.3.49
   ATP + H2O => ADP + H+ + Phosphate  (cytosol)
   Genes: ybeW or yjeQ

Subsystem: Biomass and maintenance functions